arl13b (ZFIN:ZDB-GENE-021217-3)
GO-CAM causal activity model. Organism: Danio rerio.

Annotated activities:
- arl13b acts causally upstream of or within cilium assembly [mutant phenotype: PMID 27207957]
- arl13b acts causally upstream of or within photoreceptor cell outer segment organization [mutant phenotype: PMID 27571019]
Other statements:
- arl13b (located in cilium) [direct assay: PMID 19906870]